Relations of Homo sapiens CYP26A1 in Recon X, through Pathway Commons
Pathway Commons derived these pairs by rule from the database's reactions. Any PMIDs belong to those reactions, and may not test the pair.

CYP26A1 controls consumption of 13-cis-retinal [PMID 9647871].